Text mining of the figure suggests these Homo sapiens genes: PDK1, TSC2, TSC1, RICTOR, MLST8

Caption: Simplified TOR signaling network with known Arabidopsis homologs in Italic writing. Activity of TOR is influenced by abundance of growth factors and nutrients as well as by the cellular energy level. Growth factors act through the PI3K pathway which finally leads to inactivation of the TOR inhibitory complex TSC1/TSC2. The cellular energy status is mostly represented by the abundance of amino acids which lead to the activation of AMPK kinase and to subsequent inactivation of TSC1/TSC2. How nutrient perception and intracellular signaling works in detail still remains to be elucidated. Gene identifiers represent possible Arabidopsis LST8 homologs.
Paper: Plant TOR signaling components. Florian John, et al. Plant Signal Behav. 2011 Nov 1;6(11):1700-1705. PMC3329340, F3
Pathway figure: Simplified TOR signaling network with known Arabidopsis homologs in Italic writing
